MNXR174700: monosaccharide-transporting ATPase

Reaction: H(+) [side 1] + ADP [side 1] + beta-L-mannose [side 1] + phosphate [side 1] = ATP [side 1] + beta-L-mannose [side 2] + H2O [side 1]
Mass and charge balanced. Transport between compartments.
Compounds:
- H(+) (MNXM1; mnx:PROTON), H, charge 1, SMILES [H+]
- ADP (MNXM40333; chebi:456216), C10H12N5O10P2, charge -3, SMILES NC1=NC=NC2=C1N=CN2[C@@H]1O[C@H](COP(=O)([O-])OP(=O)([O-])[O-])[C@@H](O)[C@H]1O
- beta-L-mannose (MNXM44134; chebi:37679), C6H12O6, charge 0, SMILES OC[C@@H]1O[C@H](O)[C@H](O)[C@H](O)[C@H]1O
- phosphate (MNXM9; chebi:43474), HO4P, charge -2, SMILES [H]OP(=O)([O-])[O-]
- ATP (MNXM3; chebi:30616), C10H12N5O13P3, charge -4, SMILES NC1=NC=NC2=C1N=CN2[C@@H]1O[C@H](COP(=O)([O-])OP(=O)([O-])OP(=O)([O-])[O-])[C@@H](O)[C@H]1O
- H2O (WATER; mnx:WATER), H2O, charge 0, SMILES [H]O[H]
EC numbers: 3.6.3.17 (Transferred entry: 7.5.2.8)

The same reaction in each source database:
- ModelSEED rxn18378 (monosaccharide-transporting ATPase; 3.6.3.17-RXN.ce.metaexp.CPD-11611_CPD-11611; ATP phosphohydrolase (monosaccharide-importing)): H2O [inside] + ATP [inside] + beta-L-mannose [outside] = ADP [inside] + Phosphate [inside] + H+ [inside] + beta-L-mannose [inside]
